A KEGG ortholog group

Functional classification
- KEGG Orthology (KO) > Brite Hierarchies > Protein families: genetic information processing > Membrane trafficking
- Membrane trafficking > SNARE > SNAP-25 (Qb,c) > SNAP-47

Name of this ortholog: synaptosomal-associated protein 47
KEGG ortholog K18212
Symbol: SNAP47

Genes in model organisms
- Homo sapiens (human): SNAP47
- Mus musculus (house mouse): Snap47
- Rattus norvegicus (rat): Snap47
- Danio rerio (zebrafish): snap47

References
- Holt M et al. Identification of SNAP-47, a novel Qbc-SNARE with ubiquitous expression. J Biol Chem 281:17076-83 (2006) PMID:16621800
